Organism: Paraburkholderia phytofirmans (strain DSM 17436 / LMG 22146 / PsJN) (Burkholderia phytofirmans)

Sub-pathway: L-kynurenine from L-tryptophan
Step 1 of 2: Tryptophan 2,3-dioxygenase, gene kynA (Bphyt_3229), UniProt B2SY86, EC 1.13.11.11
  L-tryptophan + O2 = N-formyl-L-kynurenine [RHEA:24536]
  Cofactors: heme
  Evidence for the pathway: by sequence model
Step 2 of 2: Kynurenine formamidase, gene kynB (Bphyt_3227), UniProt B2SY84, EC 3.5.1.9
  N-formyl-L-kynurenine + H2O = L-kynurenine + formate + H(+) [RHEA:13009]
  Cofactors: Zn(2+)
  Function: Catalyzes the hydrolysis of N-formyl-L-kynurenine to L-kynurenine, the second step in the kynurenine pathway of tryptophan degradation.
  Evidence for the pathway: by sequence model

Pathway: L-tryptophan degradation via kynurenine pathway (amino-acid degradation) in Paraburkholderia phytofirmans (strain DSM 17436 / LMG 22146 / PsJN) (Burkholderia phytofirmans).
